Organism: Bos taurus
Type: enzyme
EC: 1.14.15.6
General function: Secondary metabolites biosynthesis, transport and catabolism
Specific function: Catalyzes the side-chain cleavage reaction of cholesterol to pregnenolone, the precursor of most steroid hormones.

Reactions
3a,7a-Dihydroxy-5b-cholestane + 3 NADPH + 3 Oxygen => 3 alpha,7 alpha,26-Trihydroxy-5beta-cholestane + 3 NADP + 3 Water
3 alpha,7 alpha,26-Trihydroxy-5beta-cholestane => 3a,7a-Dihydroxy-5b-cholestan-26-al
3a,7a-Dihydroxy-5b-cholestan-26-al => 3a,7a-Dihydroxycoprostanic acid
5-b-Cholestane-3a ,7a ,12a-triol + 3 NADPH + 3 Oxygen => 27-Deoxy-5b-cyprinol + 3 NADP + 4 Water
27-Deoxy-5b-cyprinol + 3 NADPH + 3 Oxygen => 3a,7a,12a-Trihydroxy-5b-cholestan-26-al + 3 NADP + 4 Water
3a,7a,12a-Trihydroxy-5b-cholestan-26-al => Coprocholic acid
27-Hydroxycholesterol + 3 NADPH + 3 Oxygen => 3beta-Hydroxy-5-cholestenoic acid + 3 NADP + 4 Water

Associated metabolites
Cholesterol; Epinephrine; Pregnenolone; Iron; 4-Methylpentanal; Heme

Pathways
C21-steroid hormone metabolism; Lipid metabolism

Protein: Cholesterol side-chain cleavage enzyme, mitochondrial (gene CYP11A1, UniProt P00189, BMDBP00053)